MNXR150293: reaction in the MetaNetX namespace

Reaction: D-glucose (MNXM1364061) + camptothecin (MNXM8363) = Deoxypumiloside (MNXM7275)
Not balanced or not checked.

The same reaction in each source database:
- MetaCyc RXN-14036: deoxypumiloside => camptothecin + D-glucopyranose
- ModelSEED rxn41051: Deoxypumiloside = D-Glucose + Camptothecin
